Anti-neuroinflammatory modulation afforded by bakuchiol in activated microglia
Bakuchiol Suppresses Inflammatory Responses Via the Downregulation of the p38 MAPK/ERK Signaling Pathway. Hye-Sun Lim, et al. Int J Mol Sci. 2019 Jul;20(14):3574. PMC6678636, Figure 6

Schematic model of the anti-neuroinflammatory modulation afforded by bakuchiol in activated microglia. Bakuchiol inhibits LPS-stimulated neuroinflammation through the p38 MAPK and ERK signaling pathways.

Possible Homo sapiens genes, matched automatically to the figure's text: MAPK3, MAPK12, IL6, MAPK1, MAPK13, MAPK14, IRF6, MAPK10, MAPK11, MAPK8, MAPK9
